Organism: Homo sapiens
Category: Metabolite Pathway / Drug Action

Compounds and other labels in the diagram:
Bifonazole

Pathway: Bifonazole Drug Metabolism Action Pathway (SMP0143903, PW145571)